CCM2
Type: protein
Organism: Homo sapiens
Identifier: Q9BSQ5
Protein name: Cerebral cavernous malformations 2 protein

Curated causal relations that act on it:
1. STK25 (Serine/threonine-protein kinase 25) up-regulates CCM2 by phosphorylation at Ser384 (GRGIITDsFGRHRRA).
  Evidence (PMID 22782892; Homo sapiens, medulloblastoma cell): CCM2 can be phosphorylated by STK25, and the kinase activity of STK25 is required for death signaling.